Reaction: aldehydo-D-glucuronate (MNXM147428) + H(+) (MNXM1) + NADPH (MNXM738702) = L-gulonate (MNXM1927) + NADP(+) (MNXM5)
Mass and charge balanced.
Compounds:
- aldehydo-D-glucuronate (MNXM147428; chebi:142686), C6H9O7, charge -1, SMILES O=C[C@H](O)[C@@H](O)[C@H](O)[C@H](O)C(=O)[O-]
- H(+) (MNXM1; mnx:PROTON), H, charge 1, SMILES [H+]
- NADPH (MNXM738702; chebi:57783), C21H26N7O17P3, charge -4, SMILES NC(=O)C1=CN([C@@H]2O[C@H](COP(=O)([O-])OP(=O)([O-])OC[C@H]3O[C@@H](N4C=NC5=C4N=CN=C5N)[C@H](OP(=O)([O-])[O-])[C@@H]3O)[C@@H](O)[C@H]2O)C=CC1
- L-gulonate (MNXM1927; chebi:13115), C6H11O7, charge -1, SMILES O=C([O-])[C@@H](O)[C@@H](O)[C@H](O)[C@@H](O)CO
- NADP(+) (MNXM5; chebi:58349), C21H25N7O17P3, charge -3, SMILES NC(=O)C1=CC=C[N+]([C@@H]2O[C@H](COP(=O)([O-])OP(=O)([O-])OC[C@H]3O[C@@H](N4C=NC5=C4N=CN=C5N)[C@H](OP(=O)([O-])[O-])[C@@H]3O)[C@@H](O)[C@H]2O)=C1

The same reaction in each source database:
- MetaCyc: L-gulonate + NADP+ <= aldehydo-D-glucuronate + NADPH + H+
- Rhea: L-gulonate + NADP(+) = aldehydo-D-glucuronate + NADPH + H(+)
- ModelSEED: NADP + Gulonate = NADPH + H+ + GLUCURONATE

Names: glucuronate reductase; D-glucuronate dehydrogenase; D-glucuronate reductase; GLUCURONATE-REDUCTASE-RXN.c; L-glucuronate reductase (incorrect); L-gulonate:NADP+ 6-oxidoreductase; L-hexonate:NADP dehydrogenase; NADP-L-gulonate dehydrogenase; TPN-L-gulonate dehydrogenase; aldehyde reductase; aldehyde reductase II
EC numbers: 1.1.1.19 (glucuronate reductase)
Source identifiers: MetaCyc GLUCURONATE-REDUCTASE-RXN, Rhea 14909, ModelSEED rxn19821
MetaNetX MNXR115924
